Organism: Escherichia coli K-12 MG1655
Source: CoryneRegNet 7

Repressed targets (9):
Operon starting at b2234
  - yfaE (b2236), ferredoxin-like diferric-tyrosyl radical cofactor maintenance protein YfaE: experimental (RegulonDB)
  - nrdA (b2234), ribonucleoside-diphosphate reductase 1 subunit alpha: site TCACACTATCTTGCAG and CCCCTATATATAGTGT, experimental (RegulonDB)
  - nrdB (b2235), ribonucleoside-diphosphate reductase 1 subunit beta: experimental (RegulonDB)
Operon starting at b4238
  - nrdD (b4238), anaerobic ribonucleoside-triphosphate reductase: site ATACAACATATTGGGT and AGTCTATATATAGTGC, experimental (RegulonDB)
  - nrdG (b4237), anaerobic ribonucleoside-triphosphate reductase activating protein: experimental (RegulonDB)
Operon starting at b2673
  - nrdH (b2673), glutaredoxin-like protein NrdH: site TTGCTATATATTGTGT and CAACTACATCTAGTAT, experimental (RegulonDB)
  - nrdE (b2675), ribonucleoside-diphosphate reductase 2 subunit alpha: experimental (RegulonDB)
  - nrdF (b2676), ribonucleoside-diphosphate reductase 2 subunit beta: experimental (RegulonDB)
  - nrdI (b2674), dimanganese-tyrosyl radical cofactor maintenance flavodoxin NrdI: experimental (RegulonDB)

Regulon: nrdR regulon
Regulator gene: b0413, NrdR transcriptional repressor
